MNXR106283: Mitochondrial Carrier (MC)

Reaction: PMF [side 1] + L-arginine [side 1] + L-ornithine [side 2] = PMF [side 2] + L-arginine [side 2] + L-ornithine [side 1]
Mass and charge balanced. Transport between compartments.
EC numbers: 2.A.29.19.1

The same reaction in each source database:
- BiGG r2404 (Mitochondrial Carrier (MC)): Ornithine [cytosol] + L-Arginine [mitochondrion] + H+ [mitochondrion] = L-Arginine [cytosol] + H+ [cytosol] + Ornithine [mitochondrion]
- VMH r2404: h [cytosol] + L-arginine [cytosol] + Ornithine [mitochondrion] => h [mitochondrion] + Ornithine [cytosol] + L-arginine [mitochondrion]
